Metabolic rewiring of FLT3/ITD-mutated cells resistant to sorafenib
Metabolic reprogramming and redox adaptation in sorafenib-resistant leukemia cells: detected by untargeted metabolomics and stable isotope tracing analysis. Xin You, et al. Cancer Commun (Lond). 2019;39:17. PMC6449955, F6

Metabolic rewiring of FLT3/ITD-mutated cells resistant to sorafenib. The resistant cells exhibit an increase in glycolytic activity, accompanied by a perturbed TCA cycle and inhibition of the pentose phosphate pathway, which may contribute to reduced proliferation of the resistant cells. GSH biosynthesis is increased in order to counteract the oxidative stress and to maintain a redox balance in a dynamic state. G6P glucose-6-phosphate, R5P ribose-5-phosphate, TCA tricarboxylic acid, GSH glutathione
